sLex-Antigen (cpd36069) in ModelSEED biochemistry

formula C31H50N2O23R, charge -1; SMILES *O[C@@H]1O[C@H](CO)[C@@H](O[C@@H]2O[C@H](CO)[C@H](O)[C@H](O[C@@]3(C(=O)[O-])C[C@H](O)[C@@H](NC(C)=O)[C@H]([C@H](O)[C@H](O)CO)O3)[C@H]2O)[C@H](O[C@@H]2O[C@@H](C)[C@@H](O)[C@@H](O)[C@@H]2O)[C@H]1NC(C)=O

Synonyms: a histo-blood group sialyl Lewis x antigen; a sialyl Lewis x antigen; a sialyl-Lewis x epitope; alphaNeuNAc-(2->3)-betaGal-(1->4)-[alphaFuc-(1->3]-betaGlcNAc-[protein]; an sLex antigen

MetaCyc sLex-Antigen

Formed in:
- alpha-N-Acetylneuraminyl-2,3-beta-D-galactosyl-1,4-N-acetyl-D- glucosaminyl-glycoprotein + GDP-beta-L-fucose <=> GDP + H+ + sLex-Antigen (rxn47066)
Consumed in:
- 3-phosphoadenylylsulfate + sLex-Antigen <=> Adenosine 3-5-bisphosphate + H+ (rxn45541)